EDARADD: innate immunity interactions
Curated in InnateDB. Organism: Homo sapiens.

- TRAF2 physically interacts with EDARADD (physical interaction). anti bait coimmunoprecipitation, kidney cell line, PMID 11882293